Apicoplast putative membrane proteins

Organism: Plasmodium falciparum 3D7
Source: Malaria Parasite Metabolic Pathways (MPMP)

Proteins in the map:
- ABC transporter B family member 3, putative: PF3D7_1145500 (ABC transporter B family member 3, putative. ABCB3)
- ABC transporter B family member 4, putative: PF3D7_0302600 (ABC transporter B family member 4, putative, ABCB4)
- AMR4: PF3D7_0913500 (apicoplast-minus ipp-rescued 4)
- apicoplast integral membrane protein, putative 10TMDs: PF3D7_0908100 (apicoplast integral membrane protein, putative)
- apicoplast integral membrane protein, putative 8TMDs: PF3D7_1021300 (apicoplast integral membrane protein, putative)
- cation transporting P-ATPase (EC 3.6.3.12): PF3D7_0504000 (cation transporting P-ATPase, ATPase3)
- drug/metabolite transporter DMT2 (EC 3.6.3.44): PF3D7_0716900 (drug/metabolite transporter dmt2)
- iTPT: PF3D7_0530200 (phosphoenolpyruvate/phosphate translocator, PPT)
- oTPT: PF3D7_0508300 (triose phosphate transporter, TPT)
- putative solute carrier protein: PF3D7_1132400 (conserved Plasmodium membrane protein, unknown function)

Category: Physiology > Apicoplast functions
